Pathway figure: Various oncogenic effects induced by the ER stress in the development and progression of HBV-related HCC
Paper: Hepatitis B surface antigen: carcinogenesis mechanisms and clinical implications in hepatocellular carcinoma. Bingyan Hao, et al. Exp Hematol Oncol. 2025;14(NA). PMC11938626, F3
Candidate Homo sapiens genes, from OCR of the figure and alias matching: SHB, LHB, MTOR, ATF6, TRAF2, XBP1, SREBF1, ACLY, ATF4, ACSL3, FADS2, VEGFA, FGF19, STAT3, JAK2

Caption: Various oncogenic effects induced by the ER stress in the development and progression of HBV-related HCC. Misfolding or imbalanced production of three HBV envelope proteins leads to their accumulation in the ER, inducing ER stress, which then causes cell cycle progression, epithelial-mesenchymal transition, angiogenesis, DNA damage, genomic instability, and increased lipid synthesis through different signal pathways, ultimately causing the development of HBV-HCC. ER, endoplasmic reticulum
